phosphatidylcholine acyl editing

10 reactions in ModelSEED biochemistry, ordered through shared intermediates.

1. Palmitate:CoA ligase (AMP-forming) (rxn00947): ATP + CoA + Palmitate <=> PPi + AMP + Palmitoyl-CoA. EC 6.2.1.3; dG'0 -3.2 +/- 1.6 kcal/mol (dGPredictor)
2. acyl-coenzyme A ligase (rxn05736): ATP + CoA + Myristic acid <=> PPi + AMP + Myristoyl-CoA. EC 6.2.1.3; dG'0 -3.2 +/- 1.6 kcal/mol (dGPredictor)
3. acyl-coenzyme A ligase (rxn09449): ATP + CoA + ocdca <=> PPi + AMP + strcoa. EC 6.2.1.3; dG'0 -3.2 +/- 1.6 kcal/mol (dGPredictor)
4. acyl-coenzyme A ligase (rxn24510): ATP + CoA + Long-Chain-Fatty-Acids <=> PPi + AMP + H+ + Fatty-Acyl-CoA. EC 6.2.1.3
5. acyl-coenzyme A ligase (rxn37323): ATP + CoA + Arachidic acid <=> PPi + AMP + Icosanoyl-CoA. EC 6.2.1.3; dG'0 -3.2 +/- 1.6 kcal/mol (dGPredictor)
6. acyl-coenzyme A ligase (rxn37324): ATP + CoA + Docosanoate <=> PPi + AMP + Behenoyl-CoA. EC 6.2.1.3; dG'0 -3.2 +/- 1.6 kcal/mol (dGPredictor)
7. unnamed reaction (rxn43010): ATP + CoA + Long-Chain-Fatty-Acids <=> PPi + AMP + Long-Chain-Acyl-CoAs
8. acyl-CoA:1-acyl-glycero-3-phosphocholine transacylase (rxn17471): 2-Lysophosphatidylcholines + ACYL-COA <=> CoA + Lecithin. EC 2.3.1.23
9. phosphatidylcholine 1-acylhydrolase (rxn20584): H2O + Lecithin <=> 2-Acylglycero-Phosphocholines + Fatty-Acids. EC 3.1.1.32
10. phospholipase A (rxn20588): H2O + Lecithin <=> 2-Lysophosphatidylcholines + Fatty-Acids. EC 3.1.1.4

Classes: Fatty Acid and Lipid Biosynthesis

Contains: long-chain fatty acid activation